Relations of Homo sapiens SNX18P8 in Comparative Toxicogenomics Database, through Pathway Commons

SNX18P8 is affected by cadmium dichloride [PMID 26472689].